A KEGG ortholog group

Reactions catalysed
- Geranylgeranyl diphosphate + 7 Isopentenyl diphosphate <=> 7 Diphosphate + tritrans,heptacis-Undecaprenyl diphosphate (R09730)

Pathways
- Terpenoid backbone biosynthesis (map00900)

Functional classification
- Enzymes > 2. Transferases > 2.5  Transferring alkyl or aryl groups, other than methyl groups > 2.5.1  Transferring alkyl or aryl groups, other than methyl groups (only sub-subclass identified to date) > 2.5.1.89  tritrans,polycis-undecaprenyl diphosphate synthase [geranylgeranyl-diphosphate specific]

This ortholog is tritrans,polycis-undecaprenyl-diphosphate synthase [geranylgeranyl-diphosphate specific].
KEGG ortholog K15888
Symbol: uppS, cpdS
EC: 2.5.1.89

References
- Hemmi H et al. Cloning, expression, and characterization of cis-polyprenyl diphosphate synthase from the thermoacidophilic archaeon Sulfolobus acidocaldarius. J Bacteriol 183:401-4 (2001) doi:10.1128/JB.183.1.401-404.2001
